Organisms with evidence: Hordeum vulgare, Solanum lycopersicum, Solanum tuberosum
Source: MetaCyc

Reactions in order:
1. linoleate + oxygen => (9S)-HPODE (EC 1.13.11.58)
   enzyme: linoleate 9S-lipoxygenase, gene not recorded
   enzyme: lionoleate:O2 9S-oxidoreductase [Solanum tuberosum], encoded by LOX1 (O24379); cofactors: Fe3+
   enzyme: linoleate:O2 9S-oxidoreductase [Oryza sativa], encoded by r9-LOX1 (Os03g0699700)
   enzyme: linoleate 9S-oxygenase [Solanum tuberosum], encoded by lox1-St-2 (Q9SC16)
   enzyme: linoleate 9S-lipoxygenase [Avena sativa], encoded by LOX2 (G1JSL5), LOX1
2. (9S)-HPODE => 9,10-epoxy-10,12Z-octadecadienoate + H2O (EC 4.2.1.92)
   enzyme: 9,10-EOD synthase [Solanum tuberosum], encoded by AOS (Q8H1X6)
3. 9,10-epoxy-10,12Z-octadecadienoate + H2O => 9-hydroxy-10-oxo-12-octadecenoate (EC 3.3.2.-; spontaneous)
4. α-linolenate + oxygen => 9(S)-HPOTE (EC 1.13.11.58)
   enzyme: α-linolenate:O2 9S-oxidoreductase [Solanum tuberosum], encoded by LOX1 (O24379); cofactors: Fe3+
   enzyme: α-linolenate 9S-lipoxygenase [Avena sativa], encoded by LOX2 (G1JSL5)
   enzyme: α-linolenate 9S-oxygenase [Solanum tuberosum], encoded by lox1-St-2 (Q9SC16)
   enzyme: α-linolenate 9S-lipoxygenase, gene not recorded
   enzyme: α-linolenate:O2 9S-oxidoreductase [Oryza sativa], encoded by r9-LOX1 (Os03g0699700)
   enzyme: linolenate 9S-lipoxygenase [Avena sativa], encoded by LOX1
5. 9(S)-HPOTE => 9,10-epoxy-10,12Z,15Z-octadecatrienoate + H2O (EC 4.2.1.92)
   enzyme: 9,10-EOT synthase [Solanum tuberosum], encoded by AOS (Q8H1X6)

Genes (5): LOX1, r9-LOX1, lox1-St-2, LOX2, AOS

This is the pathway 9-lipoxygenase and 9-allene oxide synthase pathway

Identifier: PWY-5407
Synonyms: 9-lipoxygenase and 9-allene oxide synthase pathway,9-LOX and 9-AOS pathway
Pathway class: Fatty Acid Derivative Biosynthesis
Part of: superpathway of lipoxygenase
Expected taxonomic range: Viridiplantae
Expected taxonomic range: Viridiplantae
References: PMID 12221977, 19349968, 11085991, 17291501, 16960383, 8074303, 11696374

Summary:
Lipoxygenases (LOX) are ubiquitous enzymes in eukaryotes. Depending on the positional specificities, they are further classified as 9-LOX and 13-LOX, converting poly unsaturated fatty acids to 9-hydroperoxides and 13-hydroperoxides, respectively. In plants, most reported LOXs are 13-LOXs, which are important in the biosynthesis of plant hormone jasmonic acid.

Interestingly, potato has strong 9-lipoxygenase (9-LOX) activity. The preferred substrates for these enzymes are linoleate and α-linolenate, and the resulting products are the hydroperoxides (9S)-HPODE and 9(S)-HPOTE, respectively.

The major metabolic products from these hydroperoxides are divinyl ethers and epoxy alcohols, obtained via the activities of divinyl ether biosynthesis I (DES) and epoxy alcohol synthase (EAS), respectively. Divinyl ethers and epoxy alcohols are potato defense compounds (see divinyl ether biosynthesis I).

In addition to DES and EAS, a 9-allene oxide synthase (9-AOS) activity has been reported. To date, 9-AOS has only been detected in a few plants including tomato, barley and potato. The limited tissue distribution of 9-AOS suggested a specialized function in plant development control, rather than ubiquitous defensive roles as DES and EAS. It was shown that the (12Z)-9-hydroxy-10-oxo-octadec-12-enoate produced from (9S)-HPODE in Lemna paucicostata and Ipomoea nil functions as a component of a flower-inducing factor.
